Pathway figure: Metabolic modules added to S. oneidensis to enable electrode-dependent conversion of glycerol to ethanol
Paper: Enabling Unbalanced Fermentations by Using Engineered Electrode-Interfaced Bacteria. Jeffrey M. Flynn, et al. mBio. 2010 Nov-Dec;1(5):e00190-10. PMC2975363, FIG 1
Automatic matches of the figure's words to Homo sapiens gene names (unchecked): PDC, MTR, PTCRA

Caption: Metabolic modules added to S. oneidensis to enable electrode-dependent conversion of glycerol to ethanol. The glycerol utilization module from E. coli (section outlined in green [top]) and the ethanol production module from Z. mobilis (blue section [bottom]) were combined with native metabolic pathways (red section [middle]) for stoichiometric non-redox-balanced conversion of glycerol to ethanol. Metabolic substrates, intermediates, and products are denoted in black. The genes from E. coli and Z. mobilis engineered into S. oneidensis are represented by the proteins that they encode: GlpF, glycerol transporter; GlpK, glycerol kinase; GlpD, glycerol-3-phosphate dehydrogenase; Pdc, pyruvate decarboxylase; and AdhB, alcohol dehydrogenase. Phosphotransacetylase (Pta) is shown from native metabolism. Electrons not redox balanced within the cell are subsequently transferred through the Mtr pathway to the electrode. Yellow dots represent flavins secreted naturally from cells to accelerate extracellular transfer of electrons (e−) to the electrode.
